Category: RNA editing
Organism: Homo sapiens
Source: UniProt keyword, keyword

Members (22):
- APOB, ARL6IP4, BLCAP, CDK13, COPA, CYFIP2, DNAH2, FBXW7-AS1, GLA, GRIA2, GRIK1, GRIK2, GRIK3, H1-0, HMGN1, HTR2C, IGFBP7, KCNA1, NEIL1, NF1, TPH2, WT1